A lipid-related gene of Caenorhabditis elegans (LIPID MAPS Proteome Database).

EC Number: 2.7.11.1
Catalytic Activity: ATP + a protein = ADP + a phosphoprotein.
Disruption Phenotype: Defects strongly increase lifespan, the mean lifetime being of 25 days instead of 10 days, suggesting that it may be involved in aging process. {ECO:0000269 PubMed:14668850}.
Function: Kinase that regulates the mRNA translation machinery, probably by modulating the activity of translation factors such as eIF-4G and eIF-2. It may have some protein kinase activity instead of lipid kinase activity. May act as a mediator of lifespan regulation by insulin signaling and nutrient sensing. {ECO:0000269 PubMed:12225660, ECO:0000269 PubMed:14668850}.
Similarity: Belongs to the PI3/PI4-kinase family. {ECO:0000305}.
Similarity: Contains 1 FATC domain. {ECO:0000255 PROSITE- ProRule:PRU00535}.
Similarity: Contains 1 FAT domain. {ECO:0000255 PROSITE- ProRule:PRU00534}.
Similarity: Contains 1 PI3K/PI4K domain. {ECO:0000255 PROSITE- ProRule:PRU00269}.
Similarity: Contains 7 HEAT repeats. {ECO:0000305}.
Subcellular Location: Nucleus {ECO:0000269 PubMed:12225660}.
Tissue Specificity: Ubiquitous. Expressed in all major tissues and organs, including the intestine, gonads and hypodermal cells. {ECO:0000269 PubMed:12225660}.
KEGG pathways: ErbB signaling pathway; mTOR signaling pathway
GO function: 1-phosphatidylinositol-3-kinase activity (ISS); ATP binding (IEA); drug binding (IEA); protein serine/threonine kinase activity (IEA)
GO process: box C/D snoRNP assembly (IMP); determination of adult lifespan (IGI); nematode larval development (IMP); phosphatidylinositol-3-phosphate biosynthetic process (ISS); phosphatidylinositol phosphorylation (ISS); positive regulation of translation (IMP); regulation of translation (IMP); TOR signaling (IMP)
GO component: cytoplasm (IDA); nucleus (IEA); TORC1 complex (ISS); TORC2 complex (ISS)
Domains: Armadillo-like helical; Armadillo-type fold; Domain of unknown function DUF3385, target of rapamycin protein; PIK-related kinase; PIK-related kinase, FAT; PIK-related kinase, FATC; Phosphatidylinositol 3-/4-kinase, catalytic domain; Phosphatidylinositol 3/4-kinase, conserved site; Protein kinase-like domain; Rapamycin-binding domain

Name of this entry: let-363, Protein LET-363 (Caenorhabditis elegans).